Mechanisms of artemisinin activation and resistance

Organism: Plasmodium falciparum 3D7
Source: Malaria Parasite Metabolic Pathways (MPMP)

Category: Drug > Resistance

Proteins in the map:
- PF3D7_0628200: eukaryotic translation initiation factor 2-alpha kinase
- PF3D7_0917900: PfHsp70-2
